Pathway figure: Apoptotic signaling pathways after ligation of Fas/CD95 in type I and type II cells and the levels of interference by T
Paper: Fas/CD95-Mediated Apoptosis of Type II Cells Is Blocked by Toxoplasma gondii Primarily via Interference with the Mitochondrial Amplification Loop  . Diana Hippe, et al. Infect Immun. 2008 Jul;76(7):2905-2912. PMC2446730, F6
Possible Homo sapiens genes, matched automatically to the figure's text: FAS, CASP3, CASP8, CASP7, CASP1, CASP2, CASP10, CASP6, CASP9, CASP12, CASP5, BID, CASP14, BCL2, CASP4

Caption: Apoptotic signaling pathways after ligation of Fas/CD95 in type I and type II cells and the levels of interference by T. gondii. In type I cells, Fas/CD95-ligation triggers effector caspases directly by the initiator caspase 8 without the need of a mitochondrial amplification loop. Such signaling pathway is blocked by interference of T. gondii with caspase 8. Fas/CD95-mediated cell death in type II cells mainly relies on the mitochondrial amplification loop and inhibition of this apoptotic pathway by T. gondii largely occurs at a mitochondrial step.
